SMG8
Organism: Homo sapiens
Identifier: Q8ND04
Protein name: Nonsense-mediated mRNA decay factor SMG8

Regulation collected from pathway and interaction resources:
1. Binding partners, no direction known: SMG1 [HINT, InnateDB; PMID 19417104, 20371770, 20817927, 31729466, 31792449, 32469312, 34698635]; SMG9 [HINT, IntAct; PMID 19417104, 20817927, 26496610, 31729466, 31792449, 32469312, 34698635]

Intercellular roles and location: intracellular, transmembrane